Endothelins

Organism: Homo sapiens
Source: NCI-Nature Pathway Interaction Database endothelinpathway

Outcomes:
- cAMP biosynthetic process: positive regulators: Adenylyl Cyclase {active}
- cAMP biosynthetic process: inhibited by: ETB receptor/Endothelin-1/Gi/GTP {active}
- arachidonic acid secretion: positive regulators: cPLA2-alpha (PLA2G4A) {active, O4'-phospho-L-tyrosine}
- positive regulation of muscle contraction: positive regulators: Akt1 {active, O-phospho-L-threonine at 308, O-phospho-L-serine at 473, O4'-phospho-L-tyrosine at 474}
- positive regulation of muscle contraction: positive regulators: RAC1/GTP {active, form 1}
- regulation of vascular smooth muscle contraction: positive regulators: Erk1-2-active (MAPK3) {active}

Steps (the source gives no order; links and order are inferred where one step's product is used by another):

Step 1: Complex assembly
Inputs: ET1 (EDN1) [extracellular region] + ETA (EDNRA)
Outputs: ETA receptor/Endothelin-1 [integral to membrane]
Where:
  ETA receptor/Endothelin-1 = complex of ETA (EDNRA), ET1 (EDN1)
References, PMID: 2545198
Followed by: step 2, step 38, step 11, step 13, step 14, step 12, step 15, step 16, step 17, step 6, step 18, step 19, step 9, step 20

Step 2: Complex assembly
Inputs: Gq family/GDP {inactive} + ETA receptor/Endothelin-1 [integral to membrane] + GTP
Outputs: ETA receptor/Endothelin-1/Gq/GTP {active} [integral to membrane] + GDP
Where:
  Gq family/GDP {inactive} = complex of Gq family, GDP
  Gq family = any of GNA11, GNAQ, GNA15, GNA14
  ETA receptor/Endothelin-1/Gq/GTP {active} = complex of GTP, Gq family, ETA (EDNRA), ET1 (EDN1)
References, PMID: 1319997
Followed by: step 5, step 3

Step 3: Complex assembly
Inputs: ETA receptor/Endothelin-1/Gq/GTP {active} [integral to membrane] + PLC beta [cytoplasm]
Outputs: ETA receptor/Endothelin-1/Gq/GTP/PLC beta {active} [integral to membrane]
Where:
  PLC beta = any of PLC beta 3 (PLCB3), PLC beta 2 (PLCB2), PLC beta 1 (PLCB1)
  ETA receptor/Endothelin-1/Gq/GTP/PLC beta {active} = complex of PLC beta, GTP, Gq family, ETA (EDNRA), ET1 (EDN1)
References, PMID: 1319997
Followed by: step 4

Step 4
Inputs: PI-4-5-P2
Outputs: IP3 + DAG
Catalyst: ETA receptor/Endothelin-1/Gq/GTP/PLC beta {active} [integral to membrane]
References, PMID: 1319997, 2558572, 3144974
Followed by: step 37, step 25

Step 5
Inputs: Jnk1 (MAPK8)
Outputs: Jnk1 (MAPK8) {active, O-phospho-L-threonine at 183, O4'-phospho-L-tyrosine at 185}
Catalyst: ETA receptor/Endothelin-1/Gq/GTP {active} [integral to membrane]
References, PMID: 12606754
Followed by: step 36, step 34

Step 6: Complex assembly
Inputs: G12/GDP {inactive} + ETA receptor/Endothelin-1 [integral to membrane] + GTP
Outputs: GDP + ETA receptor/Endothelin-1/G12/GTP {active} [integral to membrane]
Where:
  G12/GDP {inactive} = complex of G12 (GNA12), GDP
  ETA receptor/Endothelin-1/G12/GTP {active} = complex of G12 (GNA12), GTP, ETA (EDNRA), ET1 (EDN1)
References, PMID: 10364236
Followed by: step 7

Step 7
Inputs: Rho family GTPase
Outputs: Rho Family GTPase-active {active}
Catalyst: ETA receptor/Endothelin-1/G12/GTP {active} [integral to membrane]
Positive regulators: the process response to oxidative stress
Where:
  Rho family GTPase = any of RAC1/GDP {inactive, form 1}, RhoA/GDP {inactive}, CDC42/GDP {inactive}
  RAC1/GDP {inactive, form 1} = complex of Rac1, GDP
  RhoA/GDP {inactive} = complex of GDP, RHOA
  CDC42/GDP {inactive} = complex of CDC42, GDP
  Rho Family GTPase-active {active} = any of RhoA/GTP {active}, CDC42/GTP {active}, RAC1/GTP {active, form 1}
  RhoA/GTP {active} = complex of GTP, RHOA
  CDC42/GTP {active} = complex of CDC42, GTP
  RAC1/GTP {active, form 1} = complex of Rac1, GTP
References, PMID: 10364236, 17533154
Followed by: step 8

Step 8
Inputs: Jnk1 (MAPK8)
Outputs: Jnk1 (MAPK8) {active, O-phospho-L-threonine at 183, O4'-phospho-L-tyrosine at 185}
Catalyst: Rho Family GTPase-active {active}
References, PMID: 17569879, 12606754, 17533154
Followed by: step 36, step 34

Step 9: Complex assembly
Inputs: Gs family/GDP {inactive} + ETA receptor/Endothelin-1 [integral to membrane] + GTP
Outputs: GDP + ETA receptor/Endothelin-1/Gs/GTP {active} [integral to membrane]
Where:
  Gs family/GDP {inactive} = complex of Gs family, GDP
  Gs family = any of GNAS, GNAL
  ETA receptor/Endothelin-1/Gs/GTP {active} = complex of GTP, Gs family, ETA (EDNRA), ET1 (EDN1)
References, PMID: 1319997
Followed by: step 10

Step 10
Inputs: Adenylyl Cyclase
Outputs: Adenylyl Cyclase {active}
Catalyst: ETA receptor/Endothelin-1/Gs/GTP {active} [integral to membrane]
Where:
  Adenylyl Cyclase = any of ADCY3, ADCY6, ADCY1, ADCY9, ADCY7, ADCY5, ADCY2, ADCY4, ADCY8
  Adenylyl Cyclase {active} = any of ADCY3, ADCY6, ADCY1, ADCY9, ADCY7, ADCY5, ADCY2, ADCY4, ADCY8
References, PMID: 1319997
Followed by: cAMP biosynthetic process

Step 11
Inputs: RAC1/GDP {inactive, form 1} + GTP
Outputs: GDP + RAC1/GTP {active, form 1}
Catalyst: ETA receptor/Endothelin-1 [integral to membrane]
Positive regulators: the process Fibroblast
References, PMID: 15047866
Followed by: positive regulation of muscle contraction

Step 12
Inputs: Akt1
Outputs: Akt1 {active, O-phospho-L-threonine at 308, O-phospho-L-serine at 473, O4'-phospho-L-tyrosine at 474}
Compartment: plasma membrane
Catalyst: ETA receptor/Endothelin-1 [integral to membrane]
Positive regulators: the process Fibroblast
References, PMID: 15047866
Followed by: positive regulation of muscle contraction

Step 13: Complex assembly
Inputs: ETA receptor/Endothelin-1
Compartment: integral to membrane
Positive regulators: the process response to oxidative stress

Step 14: Gene expression
Product: MMP1
Positive regulators: the process Fibroblast
Inhibited by: ETA receptor/Endothelin-1 [integral to membrane]
References, PMID: 11231316

Step 15: Gene expression
Product: CysLT2 (CYSLTR2)
Positive regulators: the process Fibroblast | ETA receptor/Endothelin-1 [integral to membrane]
References, PMID: 17627891

Step 16: Gene expression
Product: CysLT1 (CYSLTR1)
Positive regulators: the process Fibroblast | ETA receptor/Endothelin-1 [integral to membrane]
References, PMID: 17627891

Step 17
Inputs: NHE1 (SLC9A1)
Outputs: NHE1 (SLC9A1) {active}
Catalyst: ETA receptor/Endothelin-1 [integral to membrane]
Positive regulators: the process response to oxidative stress
References, PMID: 12397581

Step 18
Inputs: Jak2
Outputs: Jak2 {active, O4'-phospho-L-tyrosine}
Compartment: cytoplasm
Catalyst: ETA receptor/Endothelin-1 [integral to membrane]
References, PMID: 17526654

Step 19: Gene expression
Product: COL1A2
Positive regulators: the process Fibroblast | ETA receptor/Endothelin-1 [integral to membrane]
References, PMID: 11231316

Step 20: Gene expression
Product: COL3A1
Positive regulators: the process Fibroblast | ETA receptor/Endothelin-1 [integral to membrane]
References, PMID: 11231316

Step 21: Complex assembly
Inputs: ETB (EDNRB) + ET1 (EDN1) [extracellular region]
Outputs: ETB receptor/Endothelin-1 [integral to membrane]
Where:
  ETB receptor/Endothelin-1 = complex of ETB (EDNRB), ET1 (EDN1)
References, PMID: 17535295, 2545198
Followed by: step 41, step 22, step 42, step 40

Step 22: Complex assembly
Inputs: Gq family/GDP {inactive} + ETB receptor/Endothelin-1 [integral to membrane] + GTP
Outputs: GDP + ETB receptor/Endothelin-1/Gq/GTP {active} [integral to membrane]
Where:
  ETB receptor/Endothelin-1/Gq/GTP {active} = complex of GTP, ETB (EDNRB), Gq family, ET1 (EDN1)
References, PMID: 1319997
Followed by: step 23

Step 23: Complex assembly
Inputs: PLC beta [cytoplasm] + ETB receptor/Endothelin-1/Gq/GTP {active} [integral to membrane]
Outputs: ETB receptor/Endothelin-1/Gq/GTP/PLC beta {active} [integral to membrane]
Where:
  ETB receptor/Endothelin-1/Gq/GTP/PLC beta {active} = complex of PLC beta, GTP, ETB (EDNRB), Gq family, ET1 (EDN1)
References, PMID: 1319997
Followed by: step 24, step 39

Step 24
Inputs: PI-4-5-P2
Outputs: IP3 + DAG
Catalyst: ETB receptor/Endothelin-1/Gq/GTP/PLC beta {active} [integral to membrane]
References, PMID: 1319997, 2558572, 3144974
Followed by: step 37, step 25

Step 25: Transport with reaction
Inputs: Typical PKCs [cytoplasm]
Outputs: Typical PKCs {active} [plasma membrane]
Catalyst: DAG
Where:
  Typical PKCs = any of PKC delta (PRKCD), PRKCG, PRKCB1, PKC theta (PRKCQ), PRKCB2, PKC alpha (PRKCA), PKC epsilon (PRKCE), PRKCH
  Typical PKCs {active} = any of PKC delta (PRKCD), PRKCG, PRKCB1, PKC theta (PRKCQ), PRKCB2, PKC alpha (PRKCA), PKC epsilon (PRKCE), PRKCH
References, PMID: 8319594
Followed by: step 32, step 26

Step 26
Inputs: GTP + HRAS/GDP {inactive}
Outputs: HRAS/GTP {active} + GDP
Catalyst: Typical PKCs {active} [plasma membrane]
Where:
  HRAS/GDP {inactive} = complex of GDP, HRAS
  HRAS/GTP {active} = complex of HRAS, GTP
References, PMID: 17569879, 12606754
Followed by: step 27, arachidonic acid secretion

Step 27
Inputs: RAF1
Outputs: RAF1 {active, O-phospho-L-serine at 338}
Catalyst: HRAS/GTP {active}
References, PMID: 17569879
Followed by: step 28

Step 28
Inputs: MEK1-2
Outputs: MEK1-2-active (MAP2K1) {active}
Compartment: cytoplasm
Catalyst: RAF1 {active, O-phospho-L-serine at 338}
Where:
  MEK1-2 = any of MEK1 (MAP2K1), MEK2 (MAP2K2)
  MEK1-2-active (MAP2K1) {active} = any of MEK1 (MAP2K1) {O-phospho-L-serine at 218, O-phospho-L-serine at 222}, MEK2 (MAP2K2) {O-phospho-L-serine at 222, O-phospho-L-serine at 226}
Followed by: step 29, step 30

Step 29
Inputs: cPLA2-alpha (PLA2G4A)
Outputs: cPLA2-alpha (PLA2G4A) {active, O4'-phospho-L-tyrosine}
Catalyst: MEK1-2-active (MAP2K1) {active} [cytoplasm] | Ca2+ [cytoplasm]
Inhibited by: K + [cytoplasm]
References, PMID: 12922939, 8764613
Followed by: arachidonic acid secretion

Step 30
Inputs: Erk1-2
Outputs: Erk1-2-active (MAPK3) {active}
Catalyst: MEK1-2-active (MAP2K1) {active} [cytoplasm]
Where:
  Erk1-2 = any of Erk1 (MAPK3), Erk2 (MAPK1)
  Erk1-2-active (MAPK3) {active} = any of Erk1 (MAPK3) {active, O-phospho-L-threonine at 201, O4'-phospho-L-tyrosine at 203}, Erk2 (MAPK1) {active, O-phospho-L-threonine at 182, O4'-phospho-L-tyrosine at 184}
References, PMID: 17569879
Followed by: step 31, regulation of vascular smooth muscle contraction

Step 31: Gene expression
Product: Fos
Positive regulators: Erk1-2-active (MAPK3) {active}
References, PMID: 9595433

Step 32: Complex assembly
Inputs: Pyk2 (PTK2B) [cytoplasm] + p130CAS (BCAR1) + Src {active, O4'-phospho-L-tyrosine at 419} + Crk [cytoplasm]
Outputs: p130Cas/CRK/Src/PYK2 {active}
Catalyst: Ca2+ [cytoplasm] | Typical PKCs {active} [plasma membrane]
Where:
  p130Cas/CRK/Src/PYK2 {active} = complex of Src {active, O4'-phospho-L-tyrosine at 419}, p130CAS (BCAR1) {active, O4'-phospho-L-tyrosine}, Pyk2 (PTK2B) {active}, Crk
References, PMID: 12719447
Followed by: step 33

Step 33
Inputs: Jnk1 (MAPK8)
Outputs: Jnk1 (MAPK8) {active, O-phospho-L-threonine at 183, O4'-phospho-L-tyrosine at 185}
Catalyst: p130Cas/CRK/Src/PYK2 {active}
References, PMID: 12719447
Followed by: step 36, step 34

Step 34: Gene expression
Product: TRPC6 {active}
Positive regulators: Jnk1 (MAPK8) {active, O-phospho-L-threonine at 183, O4'-phospho-L-tyrosine at 185}
References, PMID: 17533154
Followed by: step 35

Step 35: Transport with reaction
Inputs: Ca2+
Outputs: Ca2+ [cytoplasm]
Catalyst: TRPC6 {active}
References, PMID: 17533154

Step 36: Gene expression
Product: Jun
Compartment: nucleus
Positive regulators: Jnk1 (MAPK8) {active, O-phospho-L-threonine at 183, O4'-phospho-L-tyrosine at 185}
References, PMID: 12719447

Step 37: Transport with reaction
Inputs: Ca ++
Outputs: Ca ++ [cytoplasm]
Catalyst: IP3
References, PMID: 1905483
Followed by: step 38

Step 38: Transport with reaction
Inputs: Ca ++ [extracellular region]
Outputs: Ca ++ [cytoplasm]
Catalyst: ETA receptor/Endothelin-1 [integral to membrane]
Inhibited by: Ca ++ [cytoplasm]
References, PMID: 1905483, 11078350, 2558572

Step 39
Inputs: p38 alpha (MAPK14)
Outputs: p38 alpha (MAPK14) {active, O-phospho-L-threonine at 180, O4'-phospho-L-tyrosine at 182}
Catalyst: ETB receptor/Endothelin-1/Gq/GTP/PLC beta {active} [integral to membrane]
References, PMID: 8940174

Step 40: Complex assembly
Inputs: Gi family/GDP {inactive} + ETB receptor/Endothelin-1 [integral to membrane] + GTP
Outputs: GDP + ETB receptor/Endothelin-1/Gi/GTP {active} [integral to membrane]
Where:
  Gi family/GDP {inactive} = complex of Gi family, GDP
  Gi family = any of GNAI2, GNAI3, GNAO2, GNAO1, GNAZ, GNAI1
  ETB receptor/Endothelin-1/Gi/GTP {active} = complex of Gi family, GTP, ETB (EDNRB), ET1 (EDN1)
References, PMID: 1319997
Followed by: cAMP biosynthetic process

Step 41
Inputs: NHE3 (SLC9A3)
Outputs: NHE3 (SLC9A3) {active}
Catalyst: Ca2+ [cytoplasm] | ETB receptor/Endothelin-1 [integral to membrane]
References, PMID: 8617878

Step 42: Gene expression
Product: COL1A2
Positive regulators: the process Fibroblast | ETB receptor/Endothelin-1 [integral to membrane]
References, PMID: 11231316

Step 43: Complex assembly
Inputs: ET2 (EDN2) [extracellular region] + ETB (EDNRB)
Outputs: ETB receptor/Endothelin-2 [integral to membrane]
Where:
  ETB receptor/Endothelin-2 = complex of ET2 (EDN2), ETB (EDNRB)
References, PMID: 2545198

Step 44: Complex assembly
Inputs: ETB (EDNRB) + ET3 (EDN3) [extracellular region]
Outputs: ETB receptor/Endothelin-3
Where:
  ETB receptor/Endothelin-3 = complex of ET3 (EDN3), ETB (EDNRB)
References, PMID: 2545198

Step 45: Complex assembly
Inputs: ET2 (EDN2) [extracellular region] + ETA (EDNRA)
Outputs: ETA receptor/Endothelin-2 [integral to membrane]
Where:
  ETA receptor/Endothelin-2 = complex of ET2 (EDN2), ETA (EDNRA)
References, PMID: 2545198

Step 46: Complex assembly
Inputs: ET3 (EDN3) [extracellular region] + ETA (EDNRA)
Outputs: ETA receptor/Endothelin-3 [integral to membrane]
Where:
  ETA receptor/Endothelin-3 = complex of ET3 (EDN3), ETA (EDNRA)
References, PMID: 2545198

Step 47
Inputs: Ca2+
Compartment: cytoplasm
References, PMID: 17533154

Genes (65): ADCY1, ADCY2, ADCY3, ADCY4, ADCY5, ADCY6, ADCY7, ADCY8, ADCY9, AKT1, BCAR1, CDC42, COL1A2, COL3A1, CRK, CYSLTR1, CYSLTR2, EDN1, EDN2, EDN3, EDNRA, EDNRB, FOS, GNA11, GNA12, GNA14, GNA15, GNAI1, GNAI2, GNAI3, GNAL, GNAO1, GNAQ, GNAS, GNAZ, HRAS, JAK2, JUN, MAP2K1, MAP2K2, MAPK1, MAPK14, MAPK3, MAPK8, MMP1, P29777, PLA2G4A, PLCB1, PLCB2, PLCB3, PRKCA, PRKCB, PRKCD, PRKCE, PRKCG, PRKCH, PRKCQ, PTK2B, RAC1, RAF1, RHOA, SLC9A1, SLC9A3, SRC, TRPC6